Enzyme: 3-oxo-5,6-dehydrosuberyl-CoA semialdehyde dehydrogenase
EC 1.2.1.91
Class: Oxidoreductases > Acting on the aldehyde or oxo group of donors > With NAD+ or NADP+ as acceptor
Systematic name: 3-oxo-5,6-dehydrosuberyl-CoA semialdehyde:NADP+ oxidoreductase
Also called: paaZ (gene name)

## Reaction
  3-oxo-5,6-dehydrosuberyl-CoA semialdehyde + NADP+ + H2O = 3-oxo-5,6-dehydrosuberyl-CoA + NADPH + H+

## Reactions in KEGG
  3-Oxo-5,6-dehydrosuberyl-CoA semialdehyde + NADP+ + H2O <=> 3-Oxo-5,6-dehydrosuberyl-CoA + NADPH + H+ (R09820)

## Substrates
  3-oxo-5,6-dehydrosuberyl-CoA semialdehyde; NADP+; H2O

## Products
  3-oxo-5,6-dehydrosuberyl-CoA; NADPH; H+

## Pathways
  Phenylalanine metabolism (map00360)
  Metabolic pathways (map01100)
  Microbial metabolism in diverse environments (map01120)

## Comment
  The enzyme from Escherichia coli is a bifunctional fusion protein that also catalyses EC 3.3.2.12, oxepin-CoA hydrolase. Combined the two activities result in a two-step conversion of oxepin-CoA to 3-oxo-5,6-dehydrosuberyl-CoA, part of an aerobic phenylacetate degradation pathway.

## Orthologs
  oxepin-CoA hydrolase / 3-oxo-5,6-dehydrosuberyl-CoA semialdehyde dehydrogenase (paaZ, K02618): E. coli paaZ

## History
  EC 1.2.1.91 created 2011 as EC 1.17.1.7, transferred 2014 to EC 1.2.1.91

## References
  Ferrandez A et al. Catabolism of phenylacetic acid in Escherichia coli. Characterization of a new aerobic hybrid pathway. J Biol Chem 273:25974-86 (1998) PMID:9748275
  Ismail W et al. Functional genomics by NMR spectroscopy. Phenylacetate catabolism in Escherichia  coli. Eur J Biochem 270:3047-54 (2003) PMID:12846838
  Teufel R et al. Bacterial phenylalanine and phenylacetate catabolic pathway revealed. Proc Natl Acad Sci U S A 107:14390-5 (2010) PMID:20660314
